A drug

## Properties
Formula: C21H22Cl2FN5O
Exact mass: 449.1185
Mol weight: 450.33

## Efficacy
Antineoplastic, Tyrosine kinase inhibitor

## Diseases
Non-small cell lung cancer (ALK or ROS1 positive)
Anaplastic large cell lymphoma (ALK positive)
Inflammatory myofibroblastic tumor (ALK positive)

## Targets
EML4-ALK [HSA_VAR:238v1]
ROS1* [HSA_VAR:6098v1]

## Pathways of the targets
Pathways in cancer (hsa05200)
Non-small cell lung cancer (hsa05223)

## Networks
Non-small cell lung cancer (nt06266)

## Metabolism
Enzyme: CYP3A4, CYP3A5

## Interactions
CYP inhibition: CYP2B6, CYP3A
Transporter inhibition: ABCB1, SLC22A1, SLC22A2

## Class
Antineoplastic
DG01918  Tyrosine kinase inhibitor
DG03136  ALK inhibitor
Metabolizing enzyme substrate
DG01633  CYP3A/CYP3A4 substrate
DG02913  CYP3A4 substrate
DG02925  CYP3A5 substrate
Metabolizing enzyme inhibitor
DG02892  CYP2B6 inhibitor
DG02852  CYP3A/CYP3A4 inhibitor
Transporter inhibitor
DG01622  ABCB1 inhibitor
DG02908  SLC22A1 inhibitor
DG02863  SLC22A2 inhibitor

This drug is Crizotinib (JAN/USAN/INN).
KEGG drug D09731
Also called: Xalkori (TN)

## Classification
Anatomical Therapeutic Chemical (ATC) classification > L ANTINEOPLASTIC AND IMMUNOMODULATING AGENTS > L01 ANTINEOPLASTIC AGENTS > L01E PROTEIN KINASE INHIBITORS > L01ED Anaplastic lymphoma kinase (ALK) inhibitors > L01ED01 Crizotinib
USP drug classification > Antineoplastics > Molecular Target Inhibitors > Multitargeted Kinase Inhibitors, ALK > Crizotinib
Therapeutic category of drugs in Japan > 4  Agents affecting cellular function > 42  Antineoplastics > 429  Miscellaneous > 4291  Other Antitumors
Drug groups > Antineoplastic > DG01918  Tyrosine kinase inhibitor > DG03136  ALK inhibitor
Drug groups > Metabolizing enzyme substrate > DG01633  CYP3A/CYP3A4 substrate > DG02913  CYP3A4 substrate
Drug groups > Metabolizing enzyme substrate > DG02925  CYP3A5 substrate
Drug groups > Metabolizing enzyme inhibitor > DG02892  CYP2B6 inhibitor
Drug groups > Metabolizing enzyme inhibitor > DG02852  CYP3A/CYP3A4 inhibitor
Drug groups > Transporter inhibitor > DG01622  ABCB1 inhibitor
Drug groups > Transporter inhibitor > DG02908  SLC22A1 inhibitor
Drug groups > Transporter inhibitor > DG02863  SLC22A2 inhibitor
Target-based classification of drugs > Protein kinases > Receptor tyrosine kinases (RTK) > INSR family > ROS1* [HSA_VAR:6098v1]
Target-based classification of drugs > Protein kinases > Receptor tyrosine kinases (RTK) > ALK family > EML4-ALK [HSA_VAR:238v1]
New drug approvals in the USA [br08319.html] > New molecular entities and new therapeutic biological products
New drug approvals in Europe [br08329.html] > European public assessment reports (EPAR) authorised medicine
New drug approvals in Japan [br08318.html] > Drugs with new active ingredients
New drug approvals in the USA, Europe and Japan [br08328.html] > Approval dates by FDA, EMA and PMDA
Drug metabolizing enzymes and transporters [br08309.html] > Drug metabolizing enzymes
Drug metabolizing enzymes and transporters [br08309.html] > Drug transporters
Pharmacogenomic biomarkers [br08341.html] > Somatic variations in targeted cancer therapies

## Comment
Therapeutic category: 4291
ATC code: L01ED01
Product: D09731<JP/US>

## Cross-references
CAS: 877399-52-5
PubChem: 124490471
ChEBI: 64310
PDB-CCD: VGH[PDBj]
LigandBox: D09731
